RAB3D (RAB3D, member RAS oncogene family)
Signalling relations curated in SPIKE. Organism: Homo sapiens.

Member of: Rab GTPases (family)
Interacts with: RAB3IP (IP) [PMID 16189514]